Reaction: 4 Decanone + O2 + NADPH = Hexyl butirate + NADP(+) + H2O
Not balanced or not checked.
Compounds:
- 4 Decanone (MNXM1092757; biggM:d4one)
- O2 (MNXM735438; chebi:15379), O2, charge 0, SMILES O=O
- NADPH (MNXM738702; chebi:57783), C21H26N7O17P3, charge -4, SMILES NC(=O)C1=CN([C@@H]2O[C@H](COP(=O)([O-])OP(=O)([O-])OC[C@H]3O[C@@H](N4C=NC5=C4N=CN=C5N)[C@H](OP(=O)([O-])[O-])[C@@H]3O)[C@@H](O)[C@H]2O)C=CC1
- Hexyl butirate (MNXM1093212; biggM:hxbut)
- NADP(+) (MNXM5; chebi:58349), C21H25N7O17P3, charge -3, SMILES NC(=O)C1=CC=C[N+]([C@@H]2O[C@H](COP(=O)([O-])OP(=O)([O-])OC[C@H]3O[C@@H](N4C=NC5=C4N=CN=C5N)[C@H](OP(=O)([O-])[O-])[C@@H]3O)[C@@H](O)[C@H]2O)=C1
- H2O (WATER; mnx:WATER), H2O, charge 0, SMILES [H]O[H]

The same reaction in each source database:
- BiGG: H2O H2O + Nicotinamide adenine dinucleotide phosphate + Hexyl butirate = H+ + Nicotinamide adenine dinucleotide phosphate - reduced + O2 O2 + 4 Decanone

Names: Baeyer-villiger monooxygenase

Source identifiers: BiGG BVMO4
MetaNetX MNXR154934
